C4a (MGI:MGI:98320)
Organism: Mus musculus
Type: Gene Ontology causal activity model

Annotated activities:
- C4a acts causally upstream of or within complement activation [direct assay: PMID 1438267]
Other statements:
- C4a (located in extracellular region) [direct assay: PMID 1438267]